BRLF1
Type: protein
Organism: Human herpesvirus 4 strain B95-8
Identifier: P03209
Protein name: Replication and transcription activator

Targets:
1. BRLF1 (Replication and transcription activator, Human herpesvirus 4 strain B95-8) represses the expression of IFNB1 by transcriptional regulation. PMID 20381110
2. BRLF1 (Replication and transcription activator, Human herpesvirus 4 strain B95-8) represses the expression of IRF3 by transcriptional regulation. PMID 20381110
3. BRLF1 (Replication and transcription activator, Human herpesvirus 4 strain B95-8) represses the expression of IRF7 by transcriptional regulation. PMID 20381110